5HT4 type receptor mediated signaling pathway
Source: PANTHER, through Pathway Commons. Organism: Homo sapiens.
These relations were computed from reaction records, so a cited paper may support only one of the underlying steps.

Binary relations derived from the pathway's reactions:
- serotonin affects GNAL, GNB1, GNB2, GNB3, GNB4, GNB5, GNG10, GNG12, GNG2, GNG3, GNG4, GNG5, GNG7, GNG8, GNGT2, HTR4.
- GTP(4-) affects ADCY2, ADCY7.
- Each of ADCY1, ADCY2, ADCY4, ADCY5, ADCY6, ADCY7, ADCY8, ADCY9 changes the state of PRKACA, PRKACB, PRKACG [PMID 1677768, 2001286, 2114169, 3104109, 6328915, 7589461 and 20 more]; PRKAR1A, PRKAR1B, PRKAR2A, PRKAR2B [PMID 1677768, 2001286, 2114169, 3104109, 6328915, 7589461 and 23 more].
- ADCY3 changes the state of PRKACA, PRKACB, PRKACG [PMID 1677768, 2001286, 2114169, 3104109, 6328915, 7589461 and 21 more]; PRKAR1A, PRKAR1B, PRKAR2A, PRKAR2B [PMID 1677768, 2001286, 2114169, 3104109, 6328915, 7589461 and 24 more].
- GNAL changes the state of ADCY2, ADCY7 [PMID 1319997, 10578131].
- Each of GNB1, GNB2, GNB3, GNB4, GNB5, GNG10, GNG12, GNG2, GNG3, GNG4, GNG5, GNG7, GNG8, GNGT2 changes the state of ADCY2, ADCY7.
- ATP(4-) is consumed under control of ADCY1, ADCY4, ADCY5, ADCY6, ADCY7, ADCY9 [PMID 1427768, 1677768, 2001286, 2114169, 3104109, 6328915 and 32 more]; ADCY2, ADCY8 [PMID 1677768, 2001286, 2114169, 3104109, 6328915, 7589461 and 19 more]; ADCY3 [PMID 1427768, 1677768, 2001286, 2114169, 3104109, 6328915 and 33 more].
- ATP(4-) is used to produce 3',5'-cyclic AMP.
- Each of ADCY1, ADCY2, ADCY3, ADCY4, ADCY6, ADCY7, ADCY8, ADCY9 controls production of 3',5'-cyclic AMP [PMID 7814360, 12834807, 14734786].
- ADCY5 controls production of 3',5'-cyclic AMP [PMID 7814360, 12834807, 14734786, 15521361].
- Found in complexes with one another: GNAL, HTR4.
- Found in complexes with one another: GNB1, HTR4.
- Found in complexes with one another: GNB2, HTR4.
- Found in complexes with one another: GNB3, HTR4.
- Found in complexes with one another: GNB4, HTR4.
- Found in complexes with one another: GNB5, HTR4.
- Found in complexes with one another: GNG10, HTR4.
- Found in complexes with one another: GNG12, HTR4.
- Found in complexes with one another: GNG2, HTR4.
- Found in complexes with one another: GNG3, HTR4.
- Found in complexes with one another: GNG4, HTR4.
- Found in complexes with one another: GNG5, HTR4.
- Found in complexes with one another: GNG7, HTR4.
- Found in complexes with one another: GNG8, HTR4.
- Found in complexes with one another: GNGT2, HTR4.

Genes (32): ADCY1, ADCY2, ADCY3, ADCY4, ADCY5, ADCY6, ADCY7, ADCY8, ADCY9, GNAL, GNB1, GNB2, GNB3, GNB4, GNB5, GNG10, GNG12, GNG2, GNG3, GNG4, GNG5, GNG7, GNG8, GNGT2, HTR4, PRKACA, PRKACB, PRKACG, PRKAR1A, PRKAR1B, PRKAR2A, PRKAR2B
Small molecules (4): 3',5'-cyclic AMP; ATP(4-); GTP(4-); serotonin